# KING1, SNF1-related protein kinase regulatory subunit gamma 1 (Arabidopsis thaliana)

Lipid-related gene in the LIPID MAPS Proteome Database (LMP011287). Gene ID 824012. UniProt Q8LBB2.

Synonyms: SNF1-related protein kinase regulatory subunit gamma 1
Alternate names: SNF1-related protein kinase regulatory subunit gamma 1
Function: Regulatory subunit of the probable trimeric SNF1-related protein kinase (SnRK) complex, which may play a role in a signal transduction cascade regulating gene expression and carbohydrate metabolism in higher plants. The SnRK complex may also be involved in the regulation of fatty acid synthesis by phosphorylation of acetyl-CoA carboxylase and in assimilation of nitrogen by phosphorylating nitrate reductase.
Induction: Strongly induced in the dark. {ECO:0000269 PubMed:10417704}.
Similarity: Belongs to the 5'-AMP-activated protein kinase gamma subunit family. {ECO:0000305}.
Similarity: Contains 4 CBS domains. {ECO:0000255 PROSITE- ProRule:PRU00703}.
Subunit: Subunit of a probable heterotrimeric complex consisting of an alpha catalytic (KIN10 or KIN11) subunit, and a beta (KINB) and a gamma (KING or SNF4) non-catalytic regulatory subunits.
Tissue Specificity: Expressed in vegetative organs and, to lower extent, in reproductive organs. {ECO:0000269 PubMed:10417704}.
GO function: ATP binding (IEA); catalytic activity (IEA)
GO process: carbohydrate metabolic process (IEA); fatty acid biosynthetic process (IEA); nitrate assimilation (IEA)
GO component: plant-type cell wall (IDA)
Domains: Aldolase-type TIM barrel; CBS domain